Reaction: UDP (MNXM1102128) + 1-18:3-2-16:0-digalactosyldiacylglycerol (MNXM13873) = UDP-alpha-D-galactose (MNXM1104754) + 18:1-16:1-MGDG (MNXM7971)
Not balanced or not checked.
Compounds:
- UDP (MNXM1102128; chebi:58223), C9H11N2O12P2, charge -3, SMILES O=C1C=CN([C@@H]2O[C@H](COP(=O)([O-])OP(=O)([O-])[O-])[C@@H](O)[C@H]2O)C(=O)N1
- 1-18:3-2-16:0-digalactosyldiacylglycerol (MNXM13873; metacycM:CPD-8162), C49H86O15, charge 0, SMILES CC/C=C\C/C=C\C/C=C\CCCCCCCC(=O)OC[C@H](CO[C@@H]1O[C@H](CO[C@@H]2O[C@H](CO)[C@H](O)[C@H](O)[C@H]2O)[C@H](O)[C@H](O)[C@H]1O)OC(=O)CCCCCCCCCCCCCCC
- UDP-alpha-D-galactose (MNXM1104754; chebi:66914), C15H22N2O17P2, charge -2, SMILES O=C1C=CN([C@@H]2O[C@H](COP(=O)([O-])OP(=O)([O-])O[C@H]3O[C@H](CO)[C@H](O)[C@H](O)[C@H]3O)[C@@H](O)[C@H]2O)C(=O)N1
- 18:1-16:1-MGDG (MNXM7971; chebi:191330), C43H78O10, charge 0, SMILES CCCCCCCC/C=C\CCCCCCCC(=O)OC[C@H](CO[C@@H]1O[C@H](CO)[C@H](O)[C@H](O)[C@H]1O)OC(=O)CCCCC/C=C\CCCCCCCC

The same reaction in each source database:
- ModelSEED: UDP-galactose + 1-(9Z-octadecenoyl)-2-(7Z-hexadecenoyl)-3-O-beta-D-galactosyl-sn-glycerol, = UDP + 2 H+ + 1-18:3-2-16:0-digalactosyldiacylglycerol

Names: Digalactosyldiacylglycerol synthase; RXN-1225.c.chlamyexp.CPD-2188_CPD-8162; digalactosyldiacylglycerol synthase
EC numbers: 2.4.1.241 (digalactosyldiacylglycerol synthase)
Source identifiers: ModelSEED rxn38918
MetaNetX MNXR182608
